Organism: Bos taurus
Source: iPTMnet
Note: the organism is that of the substrates

Substrates (phosphorylation sites) (5):
- NOS3 (nitric oxide synthase 3): S1179 (UniProt); PMID 12384459
- PRKACA (protein kinase cAMP-activated catalytic subunit alpha): T198 (UniProt); PMID 6262777
- PRKAR2A (protein kinase cAMP-dependent type II regulatory subunit alpha): T212 (UniProt); PMID 1654846
- PRKCA (protein kinase C alpha): T497 (UniProt); PMID 8349635
- SYN1 (synapsin I): S551 (UniProt); PMID 2108963

Enzyme: PDPK1
